Target: hsa-miR-504-5p
Organism: Homo sapiens
Identifier: MIMAT0002875

Regulation collected from pathway and interaction resources:
- TP53 (Cellular tumor antigen p53) represses transcription of hsa-miR-504-5p [TransmiR; PMID 27994142]